probable transcriptional regulator (PA3898)

Organism: Pseudomonas aeruginosa PAO1
Location: Cytoplasmic
General function: regulation of transcription, DNA-templated
Specific function: sequence-specific DNA binding, DNA binding, sequence-specific DNA binding transcription factor activity